Relations of Homo sapiens GASK1A in Comparative Toxicogenomics Database, through Pathway Commons
This database curates links between chemicals and genes. Its gene-to-gene pairs are inferred by rule, often only because both genes are linked to the same chemical, so the cited papers may not show a direct effect.

GASK1A has its expression controlled by NOG [PMID 27188386].
GASK1A is affected by Resveratrol [PMID 23557933]; S-(1,2-dichlorovinyl)-L-cysteine [PMID 35811015]; aflatoxin B1 [PMID 27153756, 30157460]; benzo[a]pyrene [PMID 27901495, 30157460]; cadmium dichloride [PMID 26472689]; clothianidin [PMID 31626844]; copper(II) sulfate [PMID 19549813]; cyclosporin A [PMID 27989131]; dorsomorphin [PMID 27188386]; entinostat [PMID 26272509, 27188386]; lipopolysaccharide [PMID 35811015]; phenylmercury acetate [PMID 26272509, 27188386]; triclosan [PMID 30510588]; valproic acid [PMID 24935251, 25979313, 28001369].